Candidate Homo sapiens genes, from OCR of the figure and alias matching: SLC39A5, PPY, BMS1, MT1X, CGAS

Paper: PMC12670118
Pathway figure: Phosphorescent iridium complexes activated by endogenous zinc as a mitochondrial DNA nuclease for stimulation of the cGAS-STING pathway
